Relations between molecules in a Homo sapiens pathway from PANTHER.
Pathway Commons derived these pairs by rule from the database's reactions. Any PMIDs belong to those reactions, and may not test the pair.

- Each of ITCH, MDM2, SMURF1, SMURF2, UBA1, UBA7, UBE3A, UBE3B, UBE3C, WWP1, WWP2 changes the state of UBE2A, UBE2B, UBE2C, UBE2D1, UBE2D2, UBE2D3, UBE2D4, UBE2E1, UBE2E2, UBE2E3, UBE2G1, UBE2G2, UBE2K, UBE2L3, UBE2L6, UBE2N, UBE2NL, UBE2S, UBE2T, UBE2V2.
- Found in complexes with one another: PSMC4, PSMD1 [PMID 9148964, 11676531, 14681455, 19489727, 29636472].
- Found in complexes with one another: PSMC4, PSMD13 [PMID 9148964, 11676531, 11812135, 14681455, 19489727, 29636472].
- Found in complexes with one another: PSMC4, PSMD14 [PMID 9148964, 11676531, 14681455, 19489727, 29636472].
- Found in complexes with one another: PSMC4, PSMD2 [PMID 9148964, 11676531, 14681455, 19489727, 29636472].
- Found in complexes with one another: PSMC4, PSMD4 [PMID 9148964, 11676531, 11812135, 14681455, 19489727, 29636472].
- Found in complexes with one another: PSMC4, PSMD7 [PMID 9148964, 11676531, 14681455, 19489727, 29636472].
- Found in complexes with one another: PSMC4, TREX2.

Genes (39): ITCH, MDM2, PSMC4, PSMD1, PSMD13, PSMD14, PSMD2, PSMD4, PSMD7, SMURF1, SMURF2, TREX2, UBA1, UBA7, UBE2A, UBE2B, UBE2C, UBE2D1, UBE2D2, UBE2D3, UBE2D4, UBE2E1, UBE2E2, UBE2E3, UBE2G1, UBE2G2, UBE2K, UBE2L3, UBE2L6, UBE2N, UBE2NL, UBE2S, UBE2T, UBE2V2, UBE3A, UBE3B, UBE3C, WWP1, WWP2

Pathway: Ubiquitin proteasome pathway